Vmn1r27 (MGI:MGI:2159470)
Organism: Mus musculus
Type: Gene Ontology causal activity model

Annotated activities:
- Vmn1r27 acts causally upstream of or within response to pheromone [PMID 11802169]
- Vmn1r27 has pheromone binding [PMID 11802169]
- Vmn1r27 has pheromone receptor activity [PMID 11802169]
Other statements:
- Vmn1r27 (located in plasma membrane) [PMID 11802169]